Curated chemical-gene interactions, Comparative Toxicogenomics Database (part 2 of 4)
Organism: Homo sapiens

- [sotorasib co-treated with trametinib co-treated with the compound] results in decreased expression of ECE1-AS1 mRNA (PMID 36139627)
- [sotorasib co-treated with trametinib co-treated with the compound] results in decreased expression of EFEMP2 mRNA (PMID 36139627)
- [sotorasib co-treated with trametinib co-treated with the compound] results in decreased expression of EFNA3 mRNA (PMID 36139627)
- [sotorasib co-treated with trametinib co-treated with the compound] results in increased expression of EGF mRNA (PMID 36139627)
- [sotorasib co-treated with trametinib co-treated with the compound] results in decreased expression of EIF4E3 mRNA (PMID 36139627)
- [sotorasib co-treated with trametinib co-treated with the compound] results in increased expression of ELF5 mRNA (PMID 36139627)
- [sotorasib co-treated with trametinib co-treated with the compound] results in decreased expression of ELMOD1 mRNA (PMID 36139627)
- [sotorasib co-treated with trametinib co-treated with the compound] results in decreased expression of ENO2 mRNA (PMID 36139627)
- [sotorasib co-treated with trametinib co-treated with the compound] results in increased expression of ENO4 mRNA (PMID 36139627)
- [sotorasib co-treated with trametinib co-treated with the compound] results in increased expression of ENPP1 mRNA (PMID 36139627)
- [sotorasib co-treated with trametinib co-treated with the compound] results in decreased expression of ENTPD2 mRNA (PMID 36139627)
- [sotorasib co-treated with trametinib co-treated with the compound] results in increased expression of EOLA1-DT mRNA (PMID 36139627)
- [sotorasib co-treated with trametinib co-treated with the compound] results in decreased expression of EPAS1 mRNA (PMID 36139627)
- [sotorasib co-treated with trametinib co-treated with the compound] results in decreased expression of EPHA3 mRNA (PMID 36139627)
- [sotorasib co-treated with trametinib co-treated with the compound] results in decreased expression of EPHA8 mRNA (PMID 36139627)
- [sotorasib co-treated with trametinib co-treated with the compound] results in decreased expression of EPPK1 mRNA (PMID 36139627)
- [sotorasib co-treated with trametinib co-treated with the compound] results in increased expression of ERAP1 mRNA (PMID 36139627)
- [sotorasib co-treated with trametinib co-treated with the compound] results in increased expression of ERAP2 mRNA (PMID 36139627)
- [sotorasib co-treated with trametinib co-treated with the compound] results in decreased expression of ERFL mRNA (PMID 36139627)
- [sotorasib co-treated with trametinib co-treated with the compound] results in decreased expression of ERO1A mRNA (PMID 36139627)
- [sotorasib co-treated with trametinib co-treated with the compound] results in decreased expression of ESRP1 mRNA (PMID 36139627)
- [sotorasib co-treated with trametinib co-treated with the compound] results in increased expression of ETV2 mRNA (PMID 36139627)
- [sotorasib co-treated with trametinib co-treated with the compound] results in decreased expression of ETV4 mRNA (PMID 36139627)
- [sotorasib co-treated with trametinib co-treated with the compound] results in decreased expression of EVI2A mRNA (PMID 36139627)
- [sotorasib co-treated with trametinib co-treated with the compound] results in decreased expression of EWSAT1 mRNA (PMID 36139627)
- [sotorasib co-treated with trametinib co-treated with the compound] results in increased expression of EXOC3L1 mRNA (PMID 36139627)
- [sotorasib co-treated with trametinib co-treated with the compound] results in increased expression of EXOC3L4 mRNA (PMID 36139627)
- [sotorasib co-treated with trametinib co-treated with the compound] results in decreased expression of EXPH5 mRNA (PMID 36139627)
- [sotorasib co-treated with trametinib co-treated with the compound] results in decreased expression of F2RL1 mRNA (PMID 36139627)
- [sotorasib co-treated with trametinib co-treated with the compound] results in increased expression of FAM107B mRNA (PMID 36139627)
- [sotorasib co-treated with trametinib co-treated with the compound] results in increased expression of FAM111B mRNA (PMID 36139627)
- [sotorasib co-treated with trametinib co-treated with the compound] results in increased expression of FAM186B mRNA (PMID 36139627)
- [sotorasib co-treated with trametinib co-treated with the compound] results in decreased expression of FAM241A mRNA (PMID 36139627)
- [sotorasib co-treated with trametinib co-treated with the compound] results in increased expression of FAT2 mRNA (PMID 36139627)
- [sotorasib co-treated with trametinib co-treated with the compound] results in increased expression of FATE1 mRNA (PMID 36139627)
- [sotorasib co-treated with trametinib co-treated with the compound] results in decreased expression of FBXO36 mRNA (PMID 36139627)
- [sotorasib co-treated with trametinib co-treated with the compound] results in increased expression of FDXR mRNA (PMID 36139627)
- [sotorasib co-treated with trametinib co-treated with the compound] results in decreased expression of FGF19 mRNA (PMID 36139627)
- [sotorasib co-treated with trametinib co-treated with the compound] results in decreased expression of FHIP1A mRNA (PMID 36139627)
- [sotorasib co-treated with trametinib co-treated with the compound] results in decreased expression of FIRRE mRNA (PMID 36139627)
- [sotorasib co-treated with trametinib co-treated with the compound] results in decreased expression of FKBP1C mRNA (PMID 36139627)
- [sotorasib co-treated with trametinib co-treated with the compound] results in decreased expression of FLACC1 mRNA (PMID 36139627)
- [sotorasib co-treated with trametinib co-treated with the compound] results in decreased expression of FLNC mRNA (PMID 36139627)
- [sotorasib co-treated with trametinib co-treated with the compound] results in decreased expression of FMN1 mRNA (PMID 36139627)
- [sotorasib co-treated with trametinib co-treated with the compound] results in decreased expression of FNDC11 mRNA (PMID 36139627)
- [sotorasib co-treated with trametinib co-treated with the compound] results in increased expression of FOXD4 mRNA (PMID 36139627)
- [Arsenic Trioxide co-treated with the compound] results in increased expression of FOXO3 mRNA (PMID 31539632)
- [Arsenic Trioxide co-treated with the compound] results in increased expression of FOXO4 mRNA (PMID 31539632)
- [sotorasib co-treated with trametinib co-treated with the compound] results in decreased expression of FOXQ1 mRNA (PMID 36139627)
- [sotorasib co-treated with trametinib co-treated with the compound] results in decreased expression of FPGT-TNNI3K mRNA (PMID 36139627)
- [sotorasib co-treated with trametinib co-treated with the compound] results in decreased expression of FRMD4B mRNA (PMID 36139627)
- [sotorasib co-treated with trametinib co-treated with the compound] results in decreased expression of FSCN1 mRNA (PMID 36139627)
- [sotorasib co-treated with trametinib co-treated with the compound] results in increased expression of FYB2 mRNA (PMID 36139627)
- [sotorasib co-treated with trametinib co-treated with the compound] results in decreased expression of GAB2 mRNA (PMID 36139627)
- [sotorasib co-treated with trametinib co-treated with the compound] results in decreased expression of GAD1 mRNA (PMID 36139627)
- [sotorasib co-treated with trametinib co-treated with the compound] results in decreased expression of GAL3ST1 mRNA (PMID 36139627)
- [sotorasib co-treated with trametinib co-treated with the compound] results in increased expression of GALNT7 mRNA (PMID 36139627)
- [sotorasib co-treated with trametinib co-treated with the compound] results in increased expression of GAS6 mRNA (PMID 36139627)
- [sotorasib co-treated with trametinib co-treated with the compound] results in increased expression of GAS6-DT mRNA (PMID 36139627)
- [sotorasib co-treated with trametinib co-treated with the compound] results in decreased expression of GASK1B mRNA (PMID 36139627)
- [sotorasib co-treated with trametinib co-treated with the compound] results in decreased expression of GBP2 mRNA (PMID 36139627)
- [sotorasib co-treated with trametinib co-treated with the compound] results in decreased expression of GCAWKR mRNA (PMID 36139627)
- [sotorasib co-treated with trametinib co-treated with the compound] results in decreased expression of GCKR mRNA (PMID 36139627)
- [sotorasib co-treated with trametinib co-treated with the compound] results in decreased expression of GCNT3 mRNA (PMID 36139627)
- [sotorasib co-treated with trametinib co-treated with the compound] results in increased expression of GDAP1 mRNA (PMID 36139627)
- [sotorasib co-treated with trametinib co-treated with the compound] results in increased expression of GHR mRNA (PMID 36139627)
- [sotorasib co-treated with trametinib co-treated with the compound] results in decreased expression of GIPC3 mRNA (PMID 36139627)
- [sotorasib co-treated with trametinib co-treated with the compound] results in decreased expression of GIPR mRNA (PMID 36139627)
- [sotorasib co-treated with trametinib co-treated with the compound] results in decreased expression of GJB3 mRNA (PMID 36139627)
- [sotorasib co-treated with trametinib co-treated with the compound] results in decreased expression of GJB4 mRNA (PMID 36139627)
- [sotorasib co-treated with trametinib co-treated with the compound] results in decreased expression of GLDC mRNA (PMID 36139627)
- [sotorasib co-treated with trametinib co-treated with the compound] results in decreased expression of GLUL mRNA (PMID 36139627)
- [sotorasib co-treated with trametinib co-treated with the compound] results in decreased expression of GPNMB mRNA (PMID 36139627)
- [sotorasib co-treated with trametinib co-treated with the compound] results in decreased expression of GPR146 mRNA (PMID 36139627)
- [sotorasib co-treated with trametinib co-treated with the compound] results in increased expression of GPR37L1 mRNA (PMID 36139627)
- [sotorasib co-treated with trametinib co-treated with the compound] results in increased expression of GPR39 mRNA (PMID 36139627)
- [sotorasib co-treated with trametinib co-treated with the compound] results in decreased expression of GPR87 mRNA (PMID 36139627)
- [sotorasib co-treated with trametinib co-treated with the compound] results in decreased expression of GRAMD1B mRNA (PMID 36139627)
- [sotorasib co-treated with trametinib co-treated with the compound] results in decreased expression of GRB7 mRNA (PMID 36139627)
- [sotorasib co-treated with trametinib co-treated with the compound] results in decreased expression of GRIN2D mRNA (PMID 36139627)
- [sotorasib co-treated with trametinib co-treated with the compound] results in increased expression of GSDMC mRNA (PMID 36139627)
- [sotorasib co-treated with trametinib co-treated with the compound] results in increased expression of GTF2IRD2 mRNA (PMID 36139627)
- [sotorasib co-treated with trametinib co-treated with the compound] results in decreased expression of GUCA1B mRNA (PMID 36139627)
- [sotorasib co-treated with trametinib co-treated with the compound] results in increased expression of H1-2 mRNA (PMID 36139627)
- [sotorasib co-treated with trametinib co-treated with the compound] results in increased expression of H2AC11 mRNA (PMID 36139627)
- [sotorasib co-treated with trametinib co-treated with the compound] results in increased expression of H2AC13 mRNA (PMID 36139627)
- [sotorasib co-treated with trametinib co-treated with the compound] results in increased expression of H2AC6 mRNA (PMID 36139627)
- [sotorasib co-treated with trametinib co-treated with the compound] results in increased expression of H3C10 mRNA (PMID 36139627)
- [sotorasib co-treated with trametinib co-treated with the compound] results in increased expression of H3C2 mRNA (PMID 36139627)
- [sotorasib co-treated with trametinib co-treated with the compound] results in increased expression of H4C14 mRNA (PMID 36139627)
- [sotorasib co-treated with trametinib co-treated with the compound] results in increased expression of H4C8 mRNA (PMID 36139627)
- [sotorasib co-treated with trametinib co-treated with the compound] results in increased expression of HAL mRNA (PMID 36139627)
- [sotorasib co-treated with trametinib co-treated with the compound] results in decreased expression of HAPLN2 mRNA (PMID 36139627)
- [sotorasib co-treated with trametinib co-treated with the compound] results in increased expression of HAS3 mRNA (PMID 36139627)
- [sotorasib co-treated with trametinib co-treated with the compound] results in decreased expression of HBEGF mRNA (PMID 36139627)
- [sotorasib co-treated with trametinib co-treated with the compound] results in increased expression of HECW2 mRNA (PMID 36139627)
- [sotorasib co-treated with trametinib co-treated with the compound] results in increased expression of HERC6 mRNA (PMID 36139627)
- [sotorasib co-treated with trametinib co-treated with the compound] results in increased expression of HEY1 mRNA (PMID 36139627)
- [sotorasib co-treated with trametinib co-treated with the compound] results in decreased expression of HEYL mRNA (PMID 36139627)
- [sotorasib co-treated with trametinib co-treated with the compound] results in decreased expression of HIC1 mRNA (PMID 36139627)
- [sotorasib co-treated with trametinib co-treated with the compound] results in decreased expression of HILPDA mRNA (PMID 36139627)
- [sotorasib co-treated with trametinib co-treated with the compound] results in decreased expression of HIVEP2 mRNA (PMID 36139627)
- [sotorasib co-treated with trametinib co-treated with the compound] results in decreased expression of HK2 mRNA (PMID 36139627)
- [sotorasib co-treated with trametinib co-treated with the compound] results in decreased expression of HKDC1 mRNA (PMID 36139627)
- [sotorasib co-treated with trametinib co-treated with the compound] results in increased expression of HLA-DPA1 mRNA (PMID 36139627)
- [sotorasib co-treated with trametinib co-treated with the compound] results in increased expression of HOGA1 mRNA (PMID 36139627)
- [sotorasib co-treated with trametinib co-treated with the compound] results in decreased expression of HOXA13 mRNA (PMID 36139627)
- [sotorasib co-treated with trametinib co-treated with the compound] results in decreased expression of HOXB9 mRNA (PMID 36139627)
- [sotorasib co-treated with trametinib co-treated with the compound] results in increased expression of HOXC4 mRNA (PMID 36139627)
- [sotorasib co-treated with trametinib co-treated with the compound] results in decreased expression of HPCAL4 mRNA (PMID 36139627)
- [sotorasib co-treated with trametinib co-treated with the compound] results in decreased expression of HS3ST3B1 mRNA (PMID 36139627)
- [sotorasib co-treated with trametinib co-treated with the compound] results in decreased expression of HSD17B14 mRNA (PMID 36139627)
- [sotorasib co-treated with trametinib co-treated with the compound] results in increased expression of HSPA1A mRNA (PMID 36139627)
- [sotorasib co-treated with trametinib co-treated with the compound] results in increased expression of HTRA1 mRNA (PMID 36139627)
- [sotorasib co-treated with trametinib co-treated with the compound] results in increased expression of HUNK mRNA (PMID 36139627)
- [sotorasib co-treated with trametinib co-treated with the compound] results in decreased expression of HYAL1 mRNA (PMID 36139627)
- [sotorasib co-treated with trametinib co-treated with the compound] results in increased expression of IFI35 mRNA (PMID 36139627)
- [sotorasib co-treated with trametinib co-treated with the compound] results in decreased expression of IFNLR1 mRNA (PMID 36139627)
- [sotorasib co-treated with trametinib co-treated with the compound] results in decreased expression of IGF2BP3 mRNA (PMID 36139627)
- [sotorasib co-treated with trametinib co-treated with the compound] results in decreased expression of IGFBP1 mRNA (PMID 36139627)
- [sotorasib co-treated with trametinib co-treated with the compound] results in decreased expression of IL1B mRNA (PMID 36139627)
- [sotorasib co-treated with trametinib co-treated with the compound] results in decreased expression of IL1RAPL1 mRNA (PMID 36139627)
- [sotorasib co-treated with trametinib co-treated with the compound] results in decreased expression of IL6R mRNA (PMID 36139627)
- [sotorasib co-treated with trametinib co-treated with the compound] results in increased expression of INKA1 mRNA (PMID 36139627)
- [sotorasib co-treated with trametinib co-treated with the compound] results in decreased expression of INPP5D mRNA (PMID 36139627)
- [sotorasib co-treated with trametinib co-treated with the compound] results in increased expression of INSYN1 mRNA (PMID 36139627)
- [sotorasib co-treated with trametinib co-treated with the compound] results in decreased expression of IQANK1 mRNA (PMID 36139627)
- [sotorasib co-treated with trametinib co-treated with the compound] results in increased expression of IQCN mRNA (PMID 36139627)
- [sotorasib co-treated with trametinib co-treated with the compound] results in decreased expression of IRAK2 mRNA (PMID 36139627)
- [sotorasib co-treated with trametinib co-treated with the compound] results in increased expression of IRF1 mRNA (PMID 36139627)
- [sotorasib co-treated with trametinib co-treated with the compound] results in decreased expression of ISM2 mRNA (PMID 36139627)
- [sotorasib co-treated with trametinib co-treated with the compound] results in decreased expression of ITGA10 mRNA (PMID 36139627)
- [sotorasib co-treated with trametinib co-treated with the compound] results in decreased expression of ITGA2 mRNA (PMID 36139627)
- [sotorasib co-treated with trametinib co-treated with the compound] results in decreased expression of ITGAX mRNA (PMID 36139627)
- [sotorasib co-treated with trametinib co-treated with the compound] results in decreased expression of ITGB3 mRNA (PMID 36139627)
- [sotorasib co-treated with trametinib co-treated with the compound] results in decreased expression of ITGB4 mRNA (PMID 36139627)
- [sotorasib co-treated with trametinib co-treated with the compound] results in decreased expression of ITGB8-AS1 mRNA (PMID 36139627)
- [sotorasib co-treated with trametinib co-treated with the compound] results in decreased expression of JAK3 mRNA (PMID 36139627)
- [sotorasib co-treated with trametinib co-treated with the compound] results in decreased expression of JAM2 mRNA (PMID 36139627)
- [sotorasib co-treated with trametinib co-treated with the compound] results in decreased expression of KCNJ4 mRNA (PMID 36139627)
- [sotorasib co-treated with trametinib co-treated with the compound] results in decreased expression of KCNK5 mRNA (PMID 36139627)
- [sotorasib co-treated with trametinib co-treated with the compound] results in decreased expression of KDM7A mRNA (PMID 36139627)
- [sotorasib co-treated with trametinib co-treated with the compound] results in decreased expression of KIAA1755 mRNA (PMID 36139627)
- [sotorasib co-treated with trametinib co-treated with the compound] results in decreased expression of KIF17 mRNA (PMID 36139627)
- [sotorasib co-treated with trametinib co-treated with the compound] results in decreased expression of KLF7 mRNA (PMID 36139627)
- [sotorasib co-treated with trametinib co-treated with the compound] results in increased expression of KLHDC7A mRNA (PMID 36139627)
- [sotorasib co-treated with trametinib co-treated with the compound] results in increased expression of KLHDC7B mRNA (PMID 36139627)
- KRAS protein affects the reaction [mirdametinib inhibits the reaction [the compound results in increased phosphorylation of MAPK1 protein]] (PMID 24576621)
- KRAS protein affects the reaction [mirdametinib promotes the reaction [the compound results in decreased expression of MCL1 protein]] (PMID 24576621)
- KRAS protein affects the reaction [the compound inhibits the reaction [mirdametinib results in increased phosphorylation of MAPK1 protein]] (PMID 24576621)
- KRAS protein affects the reaction [the compound promotes the reaction [mirdametinib results in decreased expression of MCL1 protein]] (PMID 24576621)
- KRAS protein affects the reaction [the compound results in decreased expression of MCL1 protein] (PMID 24576621)
- KRAS protein affects the reaction [the compound results in increased phosphorylation of MAPK1 protein] (PMID 24576621)
- KRAS protein affects the reaction [the compound results in increased phosphorylation of MAPK3 protein] (PMID 24576621)
- KRAS protein affects the reaction [the compound results in increased phosphorylation of MAPK8 protein] (PMID 24576621)
- KRAS protein affects the susceptibility to [mirdametinib co-treated with the compound] (PMID 24576621)
- KRAS protein affects the susceptibility to [[mirdametinib co-treated with the compound] results in increased cleavage of PARP1 protein] (PMID 24576621)
- [sotorasib co-treated with trametinib co-treated with the compound] results in increased expression of KRT15 mRNA (PMID 36139627)
- [sotorasib co-treated with trametinib co-treated with the compound] results in increased expression of KRT7 mRNA (PMID 36139627)
- [sotorasib co-treated with trametinib co-treated with the compound] results in increased expression of KRT86 mRNA (PMID 36139627)
- [sotorasib co-treated with trametinib co-treated with the compound] results in decreased expression of LAD1 mRNA (PMID 36139627)
- [sotorasib co-treated with trametinib co-treated with the compound] results in decreased expression of LAMA2 mRNA (PMID 36139627)
- [sotorasib co-treated with trametinib co-treated with the compound] results in decreased expression of LAMA4 mRNA (PMID 36139627)
- [sotorasib co-treated with trametinib co-treated with the compound] results in decreased expression of LAMC2 mRNA (PMID 36139627)
- [sotorasib co-treated with trametinib co-treated with the compound] results in increased expression of LAPTM5 mRNA (PMID 36139627)
- [sotorasib co-treated with trametinib co-treated with the compound] results in decreased expression of LASTR mRNA (PMID 36139627)
- [sotorasib co-treated with trametinib co-treated with the compound] results in increased expression of LAT2 mRNA (PMID 36139627)
- [sotorasib co-treated with trametinib co-treated with the compound] results in decreased expression of LCP1 mRNA (PMID 36139627)
- [sotorasib co-treated with trametinib co-treated with the compound] results in decreased expression of LDLR mRNA (PMID 36139627)
- [sotorasib co-treated with trametinib co-treated with the compound] results in decreased expression of LDLRAD1 mRNA (PMID 36139627)
- [sotorasib co-treated with trametinib co-treated with the compound] results in increased expression of LDLRAD4 mRNA (PMID 36139627)
- [sotorasib co-treated with trametinib co-treated with the compound] results in decreased expression of LEMD1 mRNA (PMID 36139627)
- [sotorasib co-treated with trametinib co-treated with the compound] results in decreased expression of LGALS9 mRNA (PMID 36139627)
- [sotorasib co-treated with trametinib co-treated with the compound] results in decreased expression of LGI3 mRNA (PMID 36139627)
- [sotorasib co-treated with trametinib co-treated with the compound] results in decreased expression of LHX1 mRNA (PMID 36139627)
- [sotorasib co-treated with trametinib co-treated with the compound] results in decreased expression of LHX6 mRNA (PMID 36139627)
- [sotorasib co-treated with trametinib co-treated with the compound] results in increased expression of LINC00106 mRNA (PMID 36139627)
- [sotorasib co-treated with trametinib co-treated with the compound] results in increased expression of LINC00506 mRNA (PMID 36139627)
- [sotorasib co-treated with trametinib co-treated with the compound] results in decreased expression of LINC00654 mRNA (PMID 36139627)
- [sotorasib co-treated with trametinib co-treated with the compound] results in decreased expression of LINC00659 mRNA (PMID 36139627)
- [sotorasib co-treated with trametinib co-treated with the compound] results in increased expression of LINC00680 mRNA (PMID 36139627)
- [sotorasib co-treated with trametinib co-treated with the compound] results in decreased expression of LINC00707 mRNA (PMID 36139627)
- [sotorasib co-treated with trametinib co-treated with the compound] results in decreased expression of LINC00887 mRNA (PMID 36139627)
- [sotorasib co-treated with trametinib co-treated with the compound] results in increased expression of LINC01132 mRNA (PMID 36139627)
- [sotorasib co-treated with trametinib co-treated with the compound] results in decreased expression of LINC01356 mRNA (PMID 36139627)
- [sotorasib co-treated with trametinib co-treated with the compound] results in increased expression of LINC01801 mRNA (PMID 36139627)
- [sotorasib co-treated with trametinib co-treated with the compound] results in decreased expression of LINC01844 mRNA (PMID 36139627)
- [sotorasib co-treated with trametinib co-treated with the compound] results in increased expression of LINC01852 mRNA (PMID 36139627)
- [sotorasib co-treated with trametinib co-treated with the compound] results in increased expression of LINC01963 mRNA (PMID 36139627)
- [sotorasib co-treated with trametinib co-treated with the compound] results in increased expression of LINC02102 mRNA (PMID 36139627)
- [sotorasib co-treated with trametinib co-treated with the compound] results in increased expression of LINC02449 mRNA (PMID 36139627)
- [sotorasib co-treated with trametinib co-treated with the compound] results in increased expression of LINC02593 mRNA (PMID 36139627)
- [sotorasib co-treated with trametinib co-treated with the compound] results in increased expression of LINC02643 mRNA (PMID 36139627)
- [sotorasib co-treated with trametinib co-treated with the compound] results in decreased expression of LINC02649 mRNA (PMID 36139627)
- [sotorasib co-treated with trametinib co-treated with the compound] results in decreased expression of LINC02724 mRNA (PMID 36139627)
- [sotorasib co-treated with trametinib co-treated with the compound] results in increased expression of LINC03033 mRNA (PMID 36139627)
- [sotorasib co-treated with trametinib co-treated with the compound] results in decreased expression of LINC03040 mRNA (PMID 36139627)
- [sotorasib co-treated with trametinib co-treated with the compound] results in decreased expression of LIPG mRNA (PMID 36139627)
- [sotorasib co-treated with trametinib co-treated with the compound] results in decreased expression of LIPH mRNA (PMID 36139627)
- [sotorasib co-treated with trametinib co-treated with the compound] results in decreased expression of LONRF3 mRNA (PMID 36139627)
- [sotorasib co-treated with trametinib co-treated with the compound] results in decreased expression of LOX mRNA (PMID 36139627)
- [sotorasib co-treated with trametinib co-treated with the compound] results in decreased expression of LRATD2 mRNA (PMID 36139627)
- [sotorasib co-treated with trametinib co-treated with the compound] results in increased expression of LRRC37A3 mRNA (PMID 36139627)
- [sotorasib co-treated with trametinib co-treated with the compound] results in increased expression of LSR mRNA (PMID 36139627)
- [sotorasib co-treated with trametinib co-treated with the compound] results in increased expression of LTBP1 mRNA (PMID 36139627)
- [sotorasib co-treated with trametinib co-treated with the compound] results in decreased expression of LTBP2 mRNA (PMID 36139627)
- [sotorasib co-treated with trametinib co-treated with the compound] results in decreased expression of LUCAT1 mRNA (PMID 36139627)
- [sotorasib co-treated with trametinib co-treated with the compound] results in decreased expression of LYST mRNA (PMID 36139627)
- [sotorasib co-treated with trametinib co-treated with the compound] results in increased expression of LZTS1 mRNA (PMID 36139627)
- [sotorasib co-treated with trametinib co-treated with the compound] results in decreased expression of MAD1L1 mRNA (PMID 36139627)
- [sotorasib co-treated with trametinib co-treated with the compound] results in decreased expression of MAFF mRNA (PMID 36139627)
- [sotorasib co-treated with trametinib co-treated with the compound] results in increased expression of MAP1A mRNA (PMID 36139627)
- [sotorasib co-treated with trametinib co-treated with the compound] results in increased expression of MAP3K4-AS1 mRNA (PMID 36139627)

Compound: NVP-BKM120 (MeSH C571178)
